Pathway: L-methionine biosynthesis via salvage pathway
Organism: Halalkalibacterium halodurans (strain ATCC BAA-125 / DSM 18197 / FERM 7344 / JCM 9153 / C-125) (Bacillus halodurans)

Class: Amino-acid biosynthesis

Sub-pathway: S-methyl-5-thio-alpha-D-ribose 1-phosphate from S-methyl-5'-thioadenosine (hydrolase route)
Step 1 of 2: 5'-methylthioadenosine/S-adenosylhomocysteine nucleosidase, gene mtnN (BH1279), UniProt Q9KDD4, EC 3.2.2.9
  S-adenosyl-L-homocysteine + H2O = S-(5-deoxy-D-ribos-5-yl)-L-homocysteine + adenine [RHEA:17805]
  S-methyl-5'-thioadenosine + H2O = 5-(methylsulfanyl)-D-ribose + adenine [RHEA:13617]
  5'-deoxyadenosine + H2O => 5-deoxy-D-ribose + adenine [RHEA:29859]
  Evidence for the pathway: by sequence model
